Complement system consists of about 30 proteins that can be activated by 3 different cascades
Modulation of the Complement System by Human β-Defensin 2. Satyanarayan Bhat, et al. J Burns Wounds. 2006;5:e10. PMC1769518, Figure 1

The complement system consists of about 30 proteins that can be activated by 3 different cascades. The classical pathway is initiated when antigen-antibody complexes bind to the C1q component of C1, resulting in release of C1s and C1r, which act as protease to cleave C2 and C4. The mannin-binding lectin (MBL) pathway is triggered by activation of MBL-associated serine proteinases (MASP-1 and MASP-2) following the binding of polysaccharides on microbes to MBL. MASP-1 and MASP-2 convert C2 and C4. The alternative pathway is triggered by the deposition of spontaneously generated C3b on microbes, leading to the generation of alterative C3 convertase. The common final step is the activation of C5 by C5 convertases, which leads to the formation of the membrane attack complex that finally inserts into target cell membranes and causes cell lysis. The peptides C3a, C4a, and C5a mediate several reactions in the inflammatory response that could cause tissue injury when complement activation becomes uncontrolled.

Possible Homo sapiens genes, matched automatically to the figure's text: C3, C2, C4A, C4B
